Dibucaine
Homo sapiens, Comparative Toxicogenomics Database, MeSH D003992

Dibucaine results in decreased activity of protein:
- BCHE (PMID 32795450)
- KCNH2 (PMID 28551711)

Dibucaine results in increased activity of protein:
- NR1I2 (PMID 25455453)

Interactions in context:
- BCHE gene mutant form inhibits the reaction [Dibucaine results in decreased activity of BCHE protein] (PMID 7205429, 7205429)
- BCHE gene mutant form results in decreased susceptibility to Dibucaine (PMID 5365519)
- Dibucaine inhibits the reaction [BCHE protein results in increased metabolism of Butyrylthiocholine] (PMID 27109752)

Effects on cell and tissue processes:
- Dibucaine results in increased apoptotic DNA fragmentation, in HL-60 Cells (PMID 10974198)
- Dibucaine results in increased apoptotic process, in HL-60 Cells (PMID 10974198)
- Dibucaine results in decreased cell population proliferation, in HL-60 Cells (PMID 10974198)
- Dibucaine results in decreased cholinesterase activity, in Plasma (PMID 32795450)
- [[Polystyrenes results in increased abundance of Microplastics] which affects metabolic process] which results in decreased abundance of Dibucaine, in Liver, Epithelial Cells, Cell Line, Transformed (PMID 38065500)
- Dibucaine affects regulation of mitochondrial membrane potential, in HL-60 Cells (PMID 10974198)
